OptFlux repository model iIN800: Porphyrin metabolism
Organism: Saccharomyces cerevisiae S288C
9 reactions and 9 genes.

reaction | equation | compartment | EC | gene rule | PMID
Porphobilinogen synthase | 2 5-aminolevulinate_C5H9NO3 -> porphobilinogen_C10H14N2O4 | cytosol | 4.2.1.24 | HEM2 [YGL040C] | -
Porphobilinogen deaminase | 4 porphobilinogen_C10H14N2O4 -> hydroxymethylbilane_C40H46N4O17 + 4 NH3_H3N | cytosol | 2.5.1.61 | HEM3 [YDL205C] | -
Uroporphyrinogen-III synthase | hydroxymethylbilane_C40H46N4O17 -> uroporphyrinogen III_C40H44N4O16 | cytosol | 4.2.1.75 | HEM4 [YOR278W] | -
Uroporphyrinogen-III C-methyltransferase | S-adenosyl-L-methionine_C15H22N6O5S + uroporphyrinogen III_C40H44N4O16 -> sirohydrochlorin_C42H46N4O16 + S-adenosyl-L-homocysteine_C14H20N6O5S | cytosol | 2.1.1.107 | MET1 [YKR069W] | -
Uroporphyrinogen decarboxylase | uroporphyrinogen III_C40H44N4O16 -> coproporphyrinogen_C36H44N4O8 + 4 CO2_CO2 | cytosol | 4.1.1.37 | HEM12 [YDR047W] | -
Coproporphyrinogen III oxidase | oxygen + coproporphyrinogen_C36H44N4O8 -> protoporphyrinogen_C34H40N4O4 + 2 CO2_CO2 | cytosol | 1.3.3.3 | HEM13 [YDR044W] | -
5-aminolevulinate synthase, mitochondrial | glycine_C2H5NO2 + succinyl-CoA_C25H40N7O19P3S -> 5-aminolevulinate_C5H9NO3 + CO2_CO2 + coenzyme A_C21H36N7O16P3S | mitochondria | 2.3.1.37 | HEM1 [YDR232W] | -
Protoporphyrinogen oxidase | oxygen [cytosol] + protoporphyrinogen_C34H40N4O4 [mitochondria] -> protoporphyrin_C34H34N4O4 [mitochondria] | several | 1.3.3.4 | HEM14 [YER014W] | -
Ferrochelatase, mitochondrial | protoporphyrin_C34H34N4O4 -> heme | mitochondria | 4.99.1.1 | HEM15 [YOR176W] | -

Genes: HEM3, HEM4, HEM2, HEM1, MET1, HEM14, HEM15, HEM12, HEM13